TNFAIP8
Type: protein
Organism: Homo sapiens
Identifier: O95379
Protein name: Tumor necrosis factor alpha-induced protein 8

Curated causal relations that act on it:
GNAI1 (Guanine nucleotide-binding protein G(i) subunit alpha-1) up-regulates the activity of TNFAIP8 by binding.
  Evidence (PMID 20607800; Homo sapiens): TNFAIP8: a new effector for Galpha(i) coupling to reduce cell death and induce cell transformation

GNAI2 (Guanine nucleotide-binding protein G(i) subunit alpha-2) up-regulates the activity of TNFAIP8 by binding.
  Evidence (PMID 20607800; Homo sapiens): TNFAIP8: a new effector for Galpha(i) coupling to reduce cell death and induce cell transformation

GNAI3 (Guanine nucleotide-binding protein G(i) subunit alpha-3) up-regulates the activity of TNFAIP8 by binding.
  Evidence (PMID 20607800; Homo sapiens): TNFAIP8: a new effector for Galpha(i) coupling to reduce cell death and induce cell transformation

miR-455-5p (microRNA) destabilizes TNFAIP8 by post transcriptional regulation.
  Evidence (PMID 40170451; Homo sapiens, chondrocyte): TNFAIP8 was targeted by miR-455-5p and negatively regulated by miR-455-5p.